Organism: Homo sapiens

Regulation collected from pathway and interaction resources:
- SYK (Tyrosine-protein kinase SYK) acts on [this gene product] [HINT, HPRD, InnateDB, KEGG, PhosphoPoint, SPIKE, Wang; PMID 10477689, 15136586, 11141335, 16189514]
- HCK (Tyrosine-protein kinase HCK) activates [this gene product] [HPRD, KEGG, PhosphoPoint, SPIKE, Wang; PMID 8064233, 16189514]
- HRG (Histidine-rich glycoprotein) acts on [this gene product] [CellTalkDB, Fantom5, HPRD, Ramilowski2015, connectomeDB2020, iTALK; PMID 10421785]
- SPI1 (Transcription factor PU.1) acts on [this gene product] [KEGG, SPIKE; PMID 8035786]
- Signalling regulators without a cited paper, each activates [this gene product]: IFNG, LYN [Wang]; IGHV4-38-2, IGHV4-39, NCOA1 [KEGG]; SRC [KEGG, KEGG-MEDICUS]
- STAT1 (Signal transducer and activator of transcription 1-alpha/beta) induces transcription of [this gene product] [ARACNe-GTEx, DoRothEA-A, ExTRI, JASPAR, PAZAR, RegNetwork, TFactS, TRED, TRRUST, DoRothEA confidence A; PMID 10820245, 12130529, 14734612, 16516295, 7995951, 8483949, 8647290, 8830676, 9551929, 9748323]
- SPI1 (Transcription factor PU.1) induces transcription of [this gene product] [ARACNe-GTEx, DoRothEA-A, ExTRI, KEGG, KEGG-MEDICUS, PAZAR, RegNetwork, SIGNOR, TFactS, TRED, TRRUST, DoRothEA confidence A; PMID 10820245, 12130529, 12393465, 14734612, 15304324, 7869026, 8035786]
- STAT5B (Signal transducer and activator of transcription 5B) induces transcription of [this gene product] [ExTRI, HOCOMOCO, TFactS, DoRothEA confidence A; PMID 10820245, 8695838]
- FOXP3 (Forkhead box protein P3) regulates transcription of [this gene product] [HTRIdb; PMID 20554955]
- GATA1 (Erythroid transcription factor) induces transcription of [this gene product] [ExTRI, NTNU.Curated; PMID 15304324]
- NR3C1 (Glucocorticoid receptor) induces transcription of [this gene product] [ExTRI, NTNU.Curated; PMID 10820245]
- STAT3 (Signal transducer and activator of transcription 3) induces transcription of [this gene product] [ARACNe-GTEx, ExTRI, JASPAR, NTNU.Curated, RegNetwork, TRED, DoRothEA confidence B; PMID 8647290]
- Binding partners, no direction known: APCS [HPRD, SPIKE; PMID 11359830, 16189514]; FCAR [BioGRID, HPRD, SPIKE; PMID 16517729, 12524384, 8530370, 16189514]; FCGR3A [HPRD, SPIKE; PMID 7516890, 16189514]; LAT [HPRD, SPIKE; PMID 10781611, 16189514]

Intercellular roles and location: adhesion, cell adhesion, cell surface, extracellular, intracellular, plasma membrane, plasma membrane transmembrane, receptor, transmembrane, transmembrane predicted

Target: FCGR1A
Identifier: P12314
Protein name: High affinity immunoglobulin gamma Fc receptor I